Reactions and enzymes of one metabolic pathway
1. L-tyrosine = tyramine + CO2
   enzyme: tyrosine decarboxylase (EC 4.1.1.25) [Arabidopsis thaliana TYRDC]; aromatic-L-amino-acid decarboxylase (EC 4.1.1.28) [Homo sapiens DDC; Mus musculus Ddc]
   note: natural substrates
   ids: KEGG R00736; MetaCyc TYROSINE-DECARBOXYLASE-RXN; SABIO-RK 1099; BRENDA BR286
2. S-adenosyl-L-methionine + norbelladine = S-adenosyl-L-homocysteine + 4'-O-methylnorbelladine
   enzyme: norbelladine O-methyltransferase (EC 2.1.1.336)
   note: natural substrates
   ids: KEGG R08437; MetaCyc RXN-18122; BRENDA BR51861
3. Norgalanthamine + S-Adenosyl-L-methionine <=> Galanthamine + S-Adenosyl-L-homocysteine
   enzyme:  (EC 2.1.1)
   note: natural substrates
   ids: KEGG R08441; MetaCyc RXN-18125
4. S-adenosyl-L-methionine + 11-hydroxyvittatine = S-adenosyl-L-homocysteine + hemanthamine + H+
   enzyme:  (EC 2.1.1)
   note: natural substrates
   ids: MetaCyc RXN-18141
5. 4'-O-methylnorbelladine + dioxygen + reduced [NADPH-hemoprotein reductase] = N-demethylnarwedine + H2O + oxidized [NADPH-hemoprotein reductase]
   enzyme:  (EC 1.14.19)
   note: natural substrates, generic, protein
   ids: MetaCyc RXN-18123
6. 4'-O-methylnorbelladine + dioxygen + reduced [NADPH-hemoprotein reductase] = (4aR,10bS)-noroxomaritidine + H2O + oxidized [NADPH-hemoprotein reductase]
   enzyme: noroxomaritidine synthase (EC 1.14.19.50)
   note: natural substrates, generic, protein
   ids: MetaCyc RXN-18127
7. 4'-O-methylnorbelladine + dioxygen + reduced [NADPH-hemoprotein reductase] = noroxopluviine + oxidized [NADPH-hemoprotein reductase] + H2O
   enzyme:  (EC 1.14.19)
   note: natural substrates, generic, protein
   ids: MetaCyc RXN-18128
8. (10bS, 4aR)-normaritidine + dioxygen + reduced [NADPH-hemoprotein reductase] = crinine + H2O + oxidized [NADPH-hemoprotein reductase]
   enzyme:  (EC 1.14.19)
   note: natural substrates, generic, protein
   ids: MetaCyc RXN-18134
9. (-)-8-demethylmaritidine + dioxygen + reduced [NADPH-hemoprotein reductase] = vittatine + H2O + oxidized [NADPH-hemoprotein reductase]
   enzyme:  (EC 1.14.19)
   note: natural substrates, generic, protein
   ids: MetaCyc RXN-18136
10. vittatine + dioxygen + reduced [NADPH-hemoprotein reductase] = 11-hydroxyvittatine + H2O + oxidized [NADPH-hemoprotein reductase]
   enzyme:  (EC 1.14.14)
   note: natural substrates, generic, protein
   ids: MetaCyc RXN-18140
11. 4'-O-methylnorbelladine + dioxygen + reduced [NADPH-hemoprotein reductase] = (4aS,10bR)-noroxomaritidine + H2O + oxidized [NADPH-hemoprotein reductase]
   enzyme: noroxomaritidine synthase (EC 1.14.19.50)
   note: natural substrates, generic, protein
   ids: MetaCyc RXN-18142
12. caranine + dioxygen + NADPH + H+ = lycorine + H2O + NADP+
   enzyme:  (EC 1.14.13)
   note: natural substrates
   ids: MetaCyc RXN-18152
13. (1S,15R,16S)-4-methoxy-9-azatetracyclo[7.6.1.02,7.012,16]hexadeca-2,4,6,12-tetraene-5,15-diol + dioxygen + reduced [NADPH-hemoprotein reductase] = caranine + H2O + oxidized [NADPH-hemoprotein reductase]
   enzyme:  (EC 1.14.19)
   note: natural substrates, generic, protein
   ids: MetaCyc RXN-18153
14. 4-hydroxybenzaldehyde + reduced [NADPH-hemoprotein reductase] + dioxygen = 3,4-dihydroxybenzaldehyde + oxidized [NADPH-hemoprotein reductase] + H2O
   enzyme: unspecific monooxygenase (EC 1.14.14.1) [Homo sapiens CYP1A1, CYP1A2, CYP1B1, CYP26C1, CYP2A7, CYP2A13, CYP2C8, CYP2C9, CYP2C18, CYP2C19, CYP2D7, CYP2E1; Mus musculus Cyp1a1, Cyp1a2, Cyp1b1, Cyp2c37, Cyp2c38, Cyp2c39, Cyp2c54, Cyp2c55, Cyp26c1, Cyp2a4, Cyp2a5, Cyp2a12; Arabidopsis thaliana CYP86A2, CYP86A4, CYP86A7, CYP86A8; Bacillus subtilis subsp. subtilis str. 168 cypB, cypD]
   note: natural substrates, generic, protein
   ids: MetaCyc RXN-8872
15. maritinamine + oxidized electron carrier = (10bR,4aS)-oxomaritinamine + reduced two electron carrier
   enzyme:  (EC 1.1)
   note: natural substrates, generic
   ids: MetaCyc RXN-18129
16. elwesine + oxidized electron carrier = (10bS,4aR)-oxomaritinamine + reduced two electron carrier
   enzyme:  (EC 1.1)
   note: natural substrates, generic
   ids: MetaCyc RXN-18132
17. (-)-8-demethylmaritidine + oxidized electron carrier = (4aS,10bR)-noroxomaritidine + reduced two electron carrier
   enzyme: no enzyme assigned
   note: natural substrates, generic
   ids: MetaCyc RXN-18133
18. (10bS, 4aR)-normaritidine + oxidized electron carrier = (4aR,10bS)-noroxomaritidine + reduced two electron carrier
   enzyme: no enzyme assigned
   note: natural substrates, generic
   ids: MetaCyc RXN-18137
19. 4-coumarate + H2O = 4-hydroxybenzaldehyde + acetate
   enzyme:  (EC 3.7.1)
   note: natural substrates
   ids: MetaCyc RXN-8871
20. Tyramine + 3,4-Dihydroxybenzaldehyde <=> Norcraugsodine + H2O
   enzyme: no enzyme assigned;  (EC 4.3.3)
   note: multi-step reaction; natural substrates, multi-step reaction
   ids: KEGG R08436; MetaCyc RXN-18120
21. N-demethylnarwedine + reduced two electron carrier = N-demethylgalanthamine + oxidized electron carrier
   enzyme: no enzyme assigned
   note: natural substrates, generic
   ids: MetaCyc RXN-18124
22. noroxopluviine + reduced two electron carrier = (1S,15R,16S)-4-methoxy-9-azatetracyclo[7.6.1.02,7.012,16]hexadeca-2,4,6,12-tetraene-5,15-diol + oxidized electron carrier
   enzyme: no enzyme assigned
   note: natural substrates, generic
   ids: MetaCyc RXN-18135
23. (10bR,4aS)-oxomaritinamine + NADP+ = (4aS,10bR)-noroxomaritidine + NADPH + H+
   enzyme:  (EC 1.3.1)
   note: natural substrates
   ids: MetaCyc RXN-18138
24. (10bS,4aR)-oxomaritinamine + NADP+ = (4aR,10bS)-noroxomaritidine + NADPH + H+
   enzyme:  (EC 1.3.1)
   note: natural substrates
   ids: MetaCyc RXN-18126
25. Norcraugsodine + NADPH + H+ <=> Norbelladine + NADP+
   enzyme:  (EC 1.4.1)
   note: natural substrates
   ids: MetaCyc RXN-18121
Gene names in square brackets are Swiss-Prot proteins with that EC number.

Pathway: Amaryllidacea alkaloids biosynthesis (MetaCyc pathway; reactions matched in BKMS-react)